MNXR183152: kaempferol,NADPH:oxygen oxidoreductase (3'-hydroxylating)

Reaction: kaempferol (MNXM1672) + H(+) (MNXM1) + O2 (MNXM735438) + NADPH (MNXM738702) = NADP(+) (MNXM5) + quercetin (MNXM620) + H2O (WATER)
Mass and charge balanced.
Compounds:
- kaempferol (MNXM1672; chebi:58573), C15H9O6, charge -1, SMILES O=C1C([O-])=C(C2=CC=C(O)C=C2)OC2=C1C(O)=CC(O)=C2
- H(+) (MNXM1; mnx:PROTON), H, charge 1, SMILES [H+]
- O2 (MNXM735438; chebi:15379), O2, charge 0, SMILES O=O
- NADPH (MNXM738702; chebi:57783), C21H26N7O17P3, charge -4, SMILES NC(=O)C1=CN([C@@H]2O[C@H](COP(=O)([O-])OP(=O)([O-])OC[C@H]3O[C@@H](N4C=NC5=C4N=CN=C5N)[C@H](OP(=O)([O-])[O-])[C@@H]3O)[C@@H](O)[C@H]2O)C=CC1
- NADP(+) (MNXM5; chebi:58349), C21H25N7O17P3, charge -3, SMILES NC(=O)C1=CC=C[N+]([C@@H]2O[C@H](COP(=O)([O-])OP(=O)([O-])OC[C@H]3O[C@@H](N4C=NC5=C4N=CN=C5N)[C@H](OP(=O)([O-])[O-])[C@@H]3O)[C@@H](O)[C@H]2O)=C1
- quercetin (MNXM620; chebi:57694), C15H9O7, charge -1, SMILES O=C1C(O)=C(C2=CC(O)=C(O)C=C2)OC2=C1C(O)=CC([O-])=C2
- H2O (WATER; mnx:WATER), H2O, charge 0, SMILES [H]O[H]

The same reaction in each source database:
- ModelSEED rxn39731 (kaempferol,NADPH:oxygen oxidoreductase (3'-hydroxylating)): NADPH + O2 + H+ + Kaempferol = H2O + NADP + Quercetin
